Class: ion channel

Ligands:
1. Endogenous: arachidonic acid (activator, non-selective; human)
2. Approved drug: lubiprostone (activator, non-selective; human)
3. Approved drug: omeprazole (activator, non-selective; human)
4. Cd2+ (channel blocker, non-selective; human)
5. GaTx2 (channel blocker, non-selective; pKd 10.8; human)
6. NPPB (channel blocker, non-selective; human)
7. Zn2+ (channel blocker, non-selective; human)
8. diphenylamine-2-carboxylic acid (channel blocker, non-selective; human)

Target: ClC-2
Family: ClC family
Genes: human CLCN2; mouse Clcn2; rat Clcn2